Automatic matches of the figure's words to Homo sapiens gene names (unchecked): MTOR, SMAD2, PTEN, SMAD3, SMAD7, SMAD4, APC, CTNNB1, TF, ATF2

Caption: Schematic diagram of the interaction between TGF-β/SMAD4 signaling pathway and MAPK (mitogen-activated protein kinase), PI3K/AKT (phosphatidylinositol-3 kinase/AKT) and WNT/β-catenin pathways. The canonical TGF-β/SMAD4 signal initiates from the TGF-β ligand activation and its binding to the type II and I receptors (T-βR II and T-βR I), which then phosphorylates SMAD2/3. The phosphorylated SMAD2/3 form a heterodimeric complex with SMAD4 and translocate to the nucleus and bind to SBE directly and regulate target genes transcription with the help of transcriptional factors. These target genes are mainly involved in growth arrest and apoptosis. (A) RAS/RAF/ERK1/2 axis regulates the TGF-β/SMAD4 pathway by (1) phosphorylating SMAD2 and SMAD3 to prevent its translocation into the nucleus; (2) mediating SMAD4 degradation; and (3) promoting AP-1 complex formation at the TGF-β1 promoter, thus boost the TGF-β1 transcription and secretion. As the substrate of JNK, c-Jun can directly bind to the transcriptional corepressor TG-interacting factor (TGIF) to inhibit SMAD2 dependent transcription. P38 can phosphorylate SMAD binding partners, such as activating transcription factor-2 (ATF-2), in nucleus and therefore facilitates TGF-β/SMAD4 induced genes transcription. (B) PI3K/AKT pathway suppresses the T-βR I mediated SMAD3 phosphorylation through its downstream molecule mTOR. AKT can directly phosphorylate FOXO and keep it in the cytoplasm to prevent its binding to the promoter of p27 and p21, thus blocks the TGF-β/SMAD4 mediated cytostatic signals. (C) β-catenin destruction complex consisting of AXIN, APC, GSK3β and CKIα causes SMAD7 ubiquitination and degradation. And in turn, SMAD7 can disassemble the complex by binding to AXIN, hence stablize β-catenin and promote its nucleus translocation.
Paper: The role of TGF-β/SMAD4 signaling in cancer. Ming Zhao, et al. Int J Biol Sci. 2018;14(2):111-123. PMC5821033, F2
Pathway figure: TGFB/SMAD4 signaling in cancer.
